# N-(2,6-dimethylphenyl)-5,6-dihydro-4H-1,3-thiazin-2-amine
Type: chemical
Organism: Homo sapiens
Identifier: CHEBI:92386

Targets:
- N-(2,6-dimethylphenyl)-5,6-dihydro-4H-1,3-thiazin-2-amine (chemical) up-regulates the activity of ADRA2A by chemical activation. PMID 9605427
- N-(2,6-dimethylphenyl)-5,6-dihydro-4H-1,3-thiazin-2-amine (chemical) up-regulates the activity of ADRA2B by chemical activation. PMID 9605427
- N-(2,6-dimethylphenyl)-5,6-dihydro-4H-1,3-thiazin-2-amine (chemical) up-regulates the activity of ADRA2C by chemical activation. PMID 9605427